linvoseltamab
Type: antibody, approved drug

Targets:
B cell maturation antigen [TNFRSF17] (antibody, binding; pEC50 7.6; human; PMID 33651100)
CD3e [CD3E] (antibody, binding; pEC50 6.9; human; PMID 33651100)